Pathway: anthocyanin biosynthesis
Organism: Fragaria ananassa (Strawberry) (Fragaria chiloensis x Fragaria virginiana)

Class: Pigment biosynthesis

Member: Anthocyanidin 3-O-glucosyltransferase 2, gene FGT, UniProt Q5UL10, EC 2.4.1.115
  an anthocyanidin + UDP-alpha-D-glucose + H(+) = an anthocyanidin 3-O-beta-D-glucoside + UDP [RHEA:20093] PMID:17573033
  pelargonidin + UDP-alpha-D-glucose = pelargonidin 3-O-beta-D-glucoside + UDP [RHEA:61504] PMID:17573033
  cyanidin + UDP-alpha-D-glucose = cyanidin 3-O-beta-D-glucoside + UDP + H(+) [RHEA:60100] PMID:17573033
  Function: In the presence of other necessary color factors, this glycosylation reaction allows the accumulation of anthocyanin pigments (PubMed:17573033). Anthocyanidins are the preferred substrates, while flavonols are only a minor substrate in vitro (PubMed:17573033).
  Evidence for the pathway: experimental (PMID:17573033)
Member: Anthocyanidin 3-O-glucosyltransferase 1, gene GT1, UniProt Q66PF5, EC 2.4.1.115, 2.4.1.91
  an anthocyanidin + UDP-alpha-D-glucose + H(+) => an anthocyanidin 3-O-beta-D-glucoside + UDP [RHEA:20093] PMID:18258692
  cyanidin + UDP-alpha-D-glucose => cyanidin 3-O-beta-D-glucoside + UDP + H(+) [RHEA:60100] PMID:18258692
  pelargonidin + UDP-alpha-D-glucose => pelargonidin 3-O-beta-D-glucoside + UDP [RHEA:61504] PMID:18258692
  peonidin + UDP-alpha-D-glucose => peonidin 3-O-beta-D-glucoside + UDP [RHEA:61508] PMID:18258692
  delphinidin + UDP-alpha-D-glucose => delphinidin 3-O-beta-D-glucoside + UDP [RHEA:61500] PMID:18258692
  a flavonol + UDP-alpha-D-glucose => a flavonol 3-O-beta-D-glucoside + UDP + H(+) [RHEA:22300] PMID:18258692
  Function: In the presence of other necessary color factors, this glycosylation reaction allows the accumulation of anthocyanin pigments (Probable). Uses UDP-Glc as a sugar donor, but not UDP-Gal or UDP-GlcUA (PubMed:18258692). Anthocyanidins are the preferred substrates in vivo, but flavonols can also be glucosylated in vitro (PubMed:18258692).
  Evidence for the pathway: experimental (PMID:18258692)
